Pathway: Polyketide biosynthesis
Organism: Calcarisporium arbuscula (Dendryphion arbuscula)

Class: Polyketide biosynthesis

Member: Highly reducing polyketide synthase aurA, gene aurA, UniProt A0A0M4L8I7, EC 2.3.1.-
  Cofactors: pantetheine 4'-phosphate
  Function: Highly reducing polyketide synthase (HR-PKS); part of the gene cluster that mediates the biosynthesis of aurovertins, fungal polyketides that exhibit potent inhibition of adenosine triphosphate synthase (PubMed:26340065). Tha biosynthesis starts with the HR-PKS aurA that selects propionate as the starter unit; synthesizes a hexa-ene chain through the repeated functions of the KR and DH domains in the first six iterations; selectively introduces three alpha-methyl substitutions at C4, C6, and C16 using the S-adensylmethionine-dependent cMET; and shuts off KR and DH in the last three iterations to afford a 1,3,5-triketo portion that can undergo intramolecular cyclization to yield the alpha-pyrone intermediate (PubMed:26340065). AurE may act as a cyclase and enhances the rate of pyrone formation and product release of aurA (PubMed:26340065). The methyltransferase aurB then methylates the C17 hydroxyl group (PubMed:26340065). C17 methylation is required to initiate epoxidation by the downstream monooxygenase aurC (PubMed:26340065). The monooxygenase aurC and the epoxide hydrolase aurD can iteratively transform the terminal triene portion of the methylated precursor into the dioxabicyclo[3.2.1]octane scaffold of aurovertin E. Epoxidation modifications of the precursor occur in two separate steps; bis-epoxidation of the two terminal olefins takes place first, followed by another epoxidation that occurs at C7-C8 after tetrahydrofuran formation (PubMed:26340065). The O-acyltransferase aurG converts aurovertin E to aurovertin A (PubMed:26340065).
  Evidence for the pathway: experimental (PMID:26340065)
Member: Methyltransferase aurB, gene aurB, UniProt A0A0M4KDW1, EC 2.1.1.-
  Function: Methyltransferase; part of the gene cluster that mediates the biosynthesis of aurovertins, fungal polyketides that exhibit potent inhibition of adenosine triphosphate synthase (PubMed:26340065). Tha biosynthesis starts with the HR-PKS aurA that selects propionate as the starter unit; synthesizes a hexa-ene chain through the repeated functions of the KR and DH domains in the first six iterations; selectively introduces three alpha-methyl substitutions at C4, C6, and C16 using the S-adensylmethionine-dependent cMET; and shuts off KR and DH in the last three iterations to afford a 1,3,5-triketo portion that can undergo intramolecular cyclization to yield the alpha-pyrone intermediate (PubMed:26340065). AurE may act as a cyclase and enhances the rate of pyrone formation and product release of aurA (PubMed:26340065). The methyltransferase aurB then methylates the C17 hydroxyl group (PubMed:26340065). C17 methylation is required to initiate epoxidation by the downstream monooxygenase aurC (PubMed:26340065). The monooxygenase aurC and the epoxide hydrolase aurD can iteratively transform the terminal triene portion of the methylated precursor into the dioxabicyclo[3.2.1]octane scaffold of aurovertin E. Epoxidation modifications of the precursor occur in two separate steps; bis-epoxidation of the two terminal olefins takes place first, followed by another epoxidation that occurs at C7-C8 after tetrahydrofuran formation (PubMed:26340065). The O-acyltransferase aurG converts aurovertin E to aurovertin A (PubMed:26340065).
  Evidence for the pathway: experimental (PMID:26340065)
Member: FAD-dependent monooxygenase aurC, gene aurC, UniProt A0A0M3STX4, EC 1.-.-.-
  Cofactors: FAD
  Location: Membrane; Single-pass membrane protein
  Function: FAD-dependent monooxygenase; part of the gene cluster that mediates the biosynthesis of aurovertins, fungal polyketides that exhibit potent inhibition of adenosine triphosphate synthase (PubMed:26340065). Tha biosynthesis starts with the HR-PKS aurA that selects propionate as the starter unit; synthesizes a hexa-ene chain through the repeated functions of the KR and DH domains in the first six iterations; selectively introduces three alpha-methyl substitutions at C4, C6, and C16 using the S-adensylmethionine-dependent cMET; and shuts off KR and DH in the last three iterations to afford a 1,3,5-triketo portion that can undergo intramolecular cyclization to yield the alpha-pyrone intermediate (PubMed:26340065). AurE may act as a cyclase and enhances the rate of pyrone formation and product release of aurA (PubMed:26340065). The methyltransferase aurB then methylates the C17 hydroxyl group (PubMed:26340065). C17 methylation is required to initiate epoxidation by the downstream monooxygenase aurC (PubMed:26340065). The monooxygenase aurC and the epoxide hydrolase aurD can iteratively transform the terminal triene portion of the methylated precursor into the dioxabicyclo[3.2.1]octane scaffold of aurovertin E. Epoxidation modifications of the precursor occur in two separate steps; bis-epoxidation of the two terminal olefins takes place first, followed by another epoxidation that occurs at C7-C8 after tetrahydrofuran formation (PubMed:26340065). The O-acyltransferase aurG converts aurovertin E to aurovertin A (PubMed:26340065).
  Evidence for the pathway: experimental (PMID:26340065)
Member: Terpene cyclase aurD, gene aurD, UniProt A0A0M4KRN2, EC 5.4.99.-
  Location: Membrane; Multi-pass membrane protein
  Function: Epoxide hydrolase; part of the gene cluster that mediates the biosynthesis of aurovertins, fungal polyketides that exhibit potent inhibition of adenosine triphosphate synthase (PubMed:26340065). Tha biosynthesis starts with the HR-PKS aurA that selects propionate as the starter unit; synthesizes a hexa-ene chain through the repeated functions of the KR and DH domains in the first six iterations; selectively introduces three alpha-methyl substitutions at C4, C6, and C16 using the S-adensylmethionine-dependent cMET; and shuts off KR and DH in the last three iterations to afford a 1,3,5-triketo portion that can undergo intramolecular cyclization to yield the alpha-pyrone intermediate (PubMed:26340065). AurE may act as a cyclase and enhances the rate of pyrone formation and product release of aurA (PubMed:26340065). The methyltransferase aurB then methylates the C17 hydroxyl group (PubMed:26340065). C17 methylation is required to initiate epoxidation by the downstream monooxygenase aurC (PubMed:26340065). The monooxygenase aurC and the epoxide hydrolase aurD can iteratively transform the terminal triene portion of the methylated precursor into the dioxabicyclo[3.2.1]octane scaffold of aurovertin E. Epoxidation modifications of the precursor occur in two separate steps; bis-epoxidation of the two terminal olefins takes place first, followed by another epoxidation that occurs at C7-C8 after tetrahydrofuran formation (PubMed:26340065). The O-acyltransferase aurG converts aurovertin E to aurovertin A (PubMed:26340065).
  Evidence for the pathway: experimental (PMID:26340065)
Member: Cyclase aurE, gene aurE, UniProt A0A0M5KK13, EC 5.-.-.-
  Function: Cyclase; part of the gene cluster that mediates the biosynthesis of aurovertins, fungal polyketides that exhibit potent inhibition of adenosine triphosphate synthase (PubMed:26340065). Tha biosynthesis starts with the HR-PKS aurA that selects propionate as the starter unit; synthesizes a hexa-ene chain through the repeated functions of the KR and DH domains in the first six iterations; selectively introduces three alpha-methyl substitutions at C4, C6, and C16 using the S-adensylmethionine-dependent cMET; and shuts off KR and DH in the last three iterations to afford a 1,3,5-triketo portion that can undergo intramolecular cyclization to yield the alpha-pyrone intermediate (PubMed:26340065). AurE may act as a cyclase and enhances the rate of pyrone formation and product release of aurA (PubMed:26340065). The methyltransferase aurB then methylates the C17 hydroxyl group (PubMed:26340065). C17 methylation is required to initiate epoxidation by the downstream monooxygenase aurC (PubMed:26340065). The monooxygenase aurC and the epoxide hydrolase aurD can iteratively transform the terminal triene portion of the methylated precursor into the dioxabicyclo[3.2.1]octane scaffold of aurovertin E. Epoxidation modifications of the precursor occur in two separate steps; bis-epoxidation of the two terminal olefins takes place first, followed by another epoxidation that occurs at C7-C8 after tetrahydrofuran formation (PubMed:26340065). The O-acyltransferase aurG converts aurovertin E to aurovertin A (PubMed:26340065).
  Evidence for the pathway: experimental (PMID:26340065)
Member: Acetyltransferase aurG, gene aurG, UniProt A0A0M3STV6, EC 2.3.1.-
  Location: Membrane; Multi-pass membrane protein
  Function: Acetyltransferase; part of the gene cluster that mediates the biosynthesis of aurovertins, fungal polyketides that exhibit potent inhibition of adenosine triphosphate synthase (PubMed:26340065). Tha biosynthesis starts with the HR-PKS aurA that selects propionate as the starter unit; synthesizes a hexa-ene chain through the repeated functions of the KR and DH domains in the first six iterations; selectively introduces three alpha-methyl substitutions at C4, C6, and C16 using the S-adensylmethionine-dependent cMET; and shuts off KR and DH in the last three iterations to afford a 1,3,5-triketo portion that can undergo intramolecular cyclization to yield the alpha-pyrone intermediate (PubMed:26340065). AurE may act as a cyclase and enhances the rate of pyrone formation and product release of aurA (PubMed:26340065). The methyltransferase aurB then methylates the C17 hydroxyl group (PubMed:26340065). C17 methylation is required to initiate epoxidation by the downstream monooxygenase aurC (PubMed:26340065). The monooxygenase aurC and the epoxide hydrolase aurD can iteratively transform the terminal triene portion of the methylated precursor into the dioxabicyclo[3.2.1]octane scaffold of aurovertin E. Epoxidation modifications of the precursor occur in two separate steps; bis-epoxidation of the two terminal olefins takes place first, followed by another epoxidation that occurs at C7-C8 after tetrahydrofuran formation (PubMed:26340065). The O-acyltransferase aurG converts aurovertin E to aurovertin A (PubMed:26340065).
  Evidence for the pathway: experimental (PMID:26340065)
